ilomastat
Danio rerio, Comparative Toxicogenomics Database, MeSH C119203

Interactions in context:
- ilomastat inhibits the reaction [bisphenol A results in increased phosphorylation of MAPK1 protein] (PMID 26490843)
- ilomastat inhibits the reaction [bisphenol A results in increased phosphorylation of MAPK3 protein] (PMID 26490843)

Effects on cell and tissue processes:
- ilomastat inhibits the reaction [bisphenol A results in decreased oocyte maturation], in Oocytes (PMID 26490843)
